General scheme of glutamine (GLN) utilization in main metabolic pathways with details concerning ATP, NADH2, and NADPH2 production/utilization
Key Roles of Glutamine Pathways in Reprogramming the Cancer Metabolism. Krzysztof Piotr Michalak, et al. Oxid Med Cell Longev. 2015;2015:964321. PMC4637129, F2

General scheme of glutamine (GLN) utilization in main metabolic pathways with details concerning ATP, NADH2, and NADPH2 production/utilization. PDHC6 catalyzing the reaction pyruvate→Acetyl-CoA is the only reaction that is able to reduce the total number of TCA molecules in the cell; thus, every GLN degradation pathway goes to pyruvate. Two pathways can be defined (see also ): (1) glutaminolysis (GLL): GLN→αKT→SC→malate→(to cytoplasm)→pyruvate and (2) reverse-TCA (R-TCA): GLN→citrate→(to cytoplasm)→oxaloacetate→malate→pyruvate. The balance of GLL pathway is +1 FADH2, +1 NADPH2, and +1 ATP (alternatively 0 ATP in the case of reaction 12). The balance of R-TCA pathway is −2 NADH2, −1 ATP, and +1 NADPH2. The alternative NAD(P)H2 from the reaction 21 is omitted. The conversion of Acetyl-CoA to malonyl-CoA in the fatty acid synthesis utilizes 1 additional ATP. Only one ATP molecule can be created directly during degradation of GLN in the GLL pathway (reaction 11). R-TCA utilizes rather ATP (for enzyme names, see enzyme abbreviation list).

Candidate Homo sapiens genes, from OCR of the figure and alias matching: ATP23
